Organism: Mus musculus
Source: CORUM 5.0

Subunits:
1. Fmr1
2. Llgl1

Complex: Fmrp-Lgl complex